MNXR102544: Phosphatidylglycerol (homo sapiens) exchange

Reaction: Phosphatidylglycerol (homo sapiens) [side 1] = Phosphatidylglycerol (homo sapiens) [side 2]
Mass and charge balanced. Transport between compartments.
Compounds:
- Phosphatidylglycerol (homo sapiens) (MNXM1107653; biggM:pglyc_hs), C8H12O10P*2, charge -1, SMILES [*]C(=O)OCC(COP(=O)([O-])OCC(O)CO)OC([*])=O

The same reaction in each source database:
- BiGG EX_pglyc_hs_e (Phosphatidylglycerol (homo sapiens) exchange): Phosphatidylglycerol (homo sapiens) [model boundary] = Phosphatidylglycerol (homo sapiens) [extracellular]
- BiGG PGLYCt (Phosphatidylglycerol Transport): Phosphatidylglycerol (homo sapiens) [cytosol] = Phosphatidylglycerol (homo sapiens) [extracellular]
- BiGG PGLYCtm (Transport of Phosphatidylglycerol, Endoplasmatic Reticulum): Phosphatidylglycerol (homo sapiens) [cytosol] = Phosphatidylglycerol (homo sapiens) [mitochondrion]
